A biosynthetic gene cluster
Organism: Saccharopolyspora erythraea NRRL 2338 (NCBI taxon 405948)
Biosynthetic class: PKS
Locus: AM420293.1, positions 1363588-1367490
Annotation: completeness unknown, quality questionable.

Genes, in cluster order
- SACE_1241 (CAM00566.1): hypothetical protein
- cyp25 (SACE_1242, CAM00567.1): cytochrome P450. predicted role: biosynthetic, additional; domains p450
- rppA (SACE_1243, CAM00568.1): putative type III polyketide synthase. predicted role: biosynthetic; domains Chal_sti_synt_N, Chal_sti_synt_C; EC 2.3.1.74
- SACE_1244 (CAM00569.1): transcriptional regulator. predicted role: regulatory

References: PMID 22187221

This cluster makes flaviolin (MIBiG BGC0000902).

Compounds
- flaviolin: C10H6O5, 206.0215 Da; SMILES C1=C(C=C(C2=C1C(=O)C(=O)C=C2O)O)O; database ids pubchem:160478